# DVU0804 regulon

Organism: Desulfovibrio desulfuricans G20
Source: RegPrecise 3
Regulator type: Transcription factor
Size: 2 genes in 1 operons
Method: comparative genomics reconstruction; positions are relative to the first gene's start codon

Regulated operons:
Operon Dde_1017-Dde_1018
  Site: GTAAACTATTTGTTTAC at -147 (score 5.9)
  Dde_1017: hypothetical protein
  Dde_1018: Chemotaxis protein CheYI, putative

Regulator family: Fis
Regulator locus tag: Dde_1016
Regulog: DVU0804 - Desulfovibrionales
